CAMP
Organism: Homo sapiens
Protein name: Cathelicidin antimicrobial peptide

Receptors in cell-cell communication lists:
FPR2 (N-formyl peptide receptor 2): listed by CellPhoneDB (via LIANA), CellTalkDB, Cellinker (via LIANA), ConnectomeDB2025, Guide to Pharmacology (via LIANA), HPMR (via LIANA), LIANA consensus, LRdb, NicheNet v1, NicheNet v2, OmniPath ligrecextra, Ramilowski 2015, connectomeDB2020, iTALK; secreted ligand; literature supported; stimulation; PMID 11015447
IGF1R (Insulin-like growth factor 1 receptor): listed by CellTalkDB, EMBRACE (via LIANA), LIANA consensus, LRdb, NicheNet v1, NicheNet v2, OmniPath ligrecextra, Ramilowski 2015, iTALK; putative; predicted; PMID 32196115, 21685939
P2RX7 (P2X purinoceptor 7): listed by CellTalkDB, Cellinker (via LIANA), EMBRACE (via LIANA), LIANA consensus, LRdb, NicheNet v2, OmniPath ligrecextra, Ramilowski 2015, iTALK; putative; stimulation; PMID 30847383, 16493063, 15067080, 18765670
EGFR (Epidermal growth factor receptor): listed by CellTalkDB, EMBRACE (via LIANA), LIANA consensus, LRdb, NicheNet v2, OmniPath ligrecextra, Ramilowski 2015, iTALK; putative; stimulation; PMID 26527065